A compound

[Properties]
  Formula: C6H10O3
  Exact mass: 130.0630
  Mol weight: 130.14

[Classification]
  Lipids > FA  Fatty acyls > FA01 Fatty Acids and Conjugates > FA0102 Branched fatty acids

This compound is (3R)-3-Methyl-2-oxopentanoic acid.
KEGG compound C06008
Also called: (R)-2-Oxo-3-methylpentanoic acid; (R)-2-Oxo-3-methylpentanoate

[Cross-references]
  PubChem: 8281
  ChEBI: 28379
  LIPIDMAPS: LMFA01020280
  NIKKAJI: J264.813J
